Caption: Potential contributions of PCAF‐induced acetylation to the development of hepatic Glucose homeostasis. A, PGC1‐α acetylation and hepatic gluconeogenesis. PCAF acetylate at lysine 328 and 450 residues, leading to its proteasomal degradation and attenuates PGC‐1α‐driven hepatic gluconeogenesis; (B) PI3K‐Akt/PKB signalling pathway and hepatic insulin resistance: ER stress activates TRB3; PTEN and TRB3 are both acetylated by PCAF increasing their activity to inhibit the PI3K‐Akt/PKB signalling pathway, therefore, leading to hepatic insulin resistance; (C) FoxO1 activity in diabetes. PCAF might regulate gluconeogenesis through binding and acetylating FoxO1 and decreasing both Pck1 and G6pc gene expression, resulting in decreased gluconeogenesis, therefore mitigating diabetes. PTEN, phosphatase and tensin homologue deleted on chromosome ten; TRB3, tribbles 3; Pck1, phosphoenolpyruvate carboxykinase; G6pc, glucose 6‐phosphatase
Paper: PCAF fine‐tunes hepatic metabolic syndrome, inflammatory disease, and cancer. Tongxin Wang, et al. J Cell Mol Med. 2018 Dec;22(12):5787-5800. PMC6237576, F2
Pathway figure: PCAF‐induced acetylation and hepatic Glucose homeostasis
